nonylphenol
Haliotis diversicolor supertexta, Comparative Toxicogenomics Database, MeSH C025256

Effects on cell and tissue processes:
- nonylphenol results in decreased metamorphosis, in Embryonic Structures (PMID 21479784)
